dorsomorphin
Bos taurus, Comparative Toxicogenomics Database, MeSH C516138

Interactions in context:
- dorsomorphin inhibits the reaction [nuciferine inhibits the reaction [Fatty Acids, Nonesterified results in decreased phosphorylation of ACACA protein]] (PMID 36573646)
- dorsomorphin inhibits the reaction [Fenofibrate results in decreased susceptibility to ALB protein modified form] (PMID 20580385)
- dorsomorphin inhibits the reaction [nuciferine inhibits the reaction [Fatty Acids, Nonesterified results in increased expression of BAX mRNA]] (PMID 36573646)
- dorsomorphin inhibits the reaction [nuciferine inhibits the reaction [Fatty Acids, Nonesterified results in decreased expression of BCL2 mRNA]] (PMID 36573646)
- dorsomorphin inhibits the reaction [nuciferine inhibits the reaction [Fatty Acids, Nonesterified results in increased cleavage of CASP3 protein]] (PMID 36573646)
- dorsomorphin inhibits the reaction [nuciferine inhibits the reaction [Fatty Acids, Nonesterified results in increased expression of CYCS protein]] (PMID 36573646)
- dorsomorphin inhibits the reaction [nuciferine inhibits the reaction [Fatty Acids, Nonesterified results in increased expression of DGAT1 mRNA]] (PMID 36573646)
- dorsomorphin inhibits the reaction [nuciferine inhibits the reaction [Fatty Acids, Nonesterified results in increased expression of FASN mRNA]] (PMID 36573646)
- dorsomorphin inhibits the reaction [nuciferine inhibits the reaction [Fatty Acids, Nonesterified results in decreased expression of PPARA protein]] (PMID 36573646)
- dorsomorphin inhibits the reaction [nuciferine inhibits the reaction [Fatty Acids, Nonesterified results in decreased expression of PPARGC1A protein]] (PMID 36573646)
- dorsomorphin inhibits the reaction [nuciferine inhibits the reaction [Fatty Acids, Nonesterified results in increased expression of SCD1 mRNA]] (PMID 36573646)
- dorsomorphin inhibits the reaction [nuciferine inhibits the reaction [Fatty Acids, Nonesterified results in increased expression of SREBF1 protein]] (PMID 36573646)

Effects on cell and tissue processes:
- dorsomorphin inhibits the reaction [nuciferine inhibits the reaction [Fatty Acids, Nonesterified results in increased lipid droplet formation]], in Breast, Mammary Glands, Animal, Epithelial Cells (PMID 36573646)
- dorsomorphin inhibits the reaction [nuciferine inhibits the reaction [Fatty Acids, Nonesterified results in increased negative regulation of cell migration]], in Breast, Mammary Glands, Animal, Epithelial Cells (PMID 36573646)
- dorsomorphin inhibits the reaction [nuciferine inhibits the reaction [Fatty Acids, Nonesterified results in increased positive regulation of apoptotic process]], in Breast, Mammary Glands, Animal, Epithelial Cells (PMID 36573646)
- dorsomorphin inhibits the reaction [nuciferine inhibits the reaction [Fatty Acids, Nonesterified results in increased positive regulation of triglyceride biosynthetic process]], in Breast, Mammary Glands, Animal, Epithelial Cells (PMID 36573646)
